1,4-dihydrodipicolinate (cpd24554) in ModelSEED biochemistry

formula C7H6NO4, charge -1, mass 169.0; SMILES O=C([O-])C1=CCC=C(C(=O)[O-])[NH2+]1; InChIKey ASVRZUOBVUEPHE-UHFFFAOYSA-M

Synonyms: 1,4-dihydrodipicolinic acid

MetaCyc CPD-5062

Consumed in:
- O2 + 4 H+ + 1,4-dihydrodipicolinate => NH3 + alpha,epsilon-diketopimelate (rxn24065)
- 1,4-dihydrodipicolinate => 3 H+ + Dipicolinate (rxn24066)
- Acceptor + 1,4-dihydrodipicolinate <=> Dipicolinate + Donor-H2 (rxn42089)